Caption: Schematic illustration of five BN reconstruction strategies. A hypothetical gene network, constituting 7 nodes (genes) and 9 edges is synthesized as an example to present the principle of each BN reconstruction method. Three cyclic structures {A -> B -> D ->A}, {A -> C -> D -> A}, and {D->E->D} are introduced in this network. (A) PROPS method orders each edge randomly and adds edges one by one. The edges that lead to cyclic structures are abandoned. Here, edge ④, edge ⑤, and edge ⑥ are removed. (B) Clipper method excludes cyclic edges with the most undesired p-value from the linear regression significance test. Edge ②, edge ⑤, and edge ⑦ are the lowest-ranked in three cyclic structures thus removed. (C) BNrich method firstly removes cyclic structures according to intuitive biological rules, herein edge ③ and edge ⑥ due to them being opposite in the direction of signaling transmission. Additionally, BNrich employs LASSO to further simplify the network. The coefficient of edge ⑨ is shrunken to zeros during LASSO regression, thus removed. (D) Ensemble method breaks cycles and preserves its graph hierarchy as much as possible. Edges in a cyclic structure with the highest voting score are excluded, Herein edge ①, edge ④, and edge ⑥ are removed to break corresponding cycles. (E) BPA method orders nodes arbitrarily (here in alphabetical order) and adds new edges from smaller numbered nodes to larger numbered nodes. Parent nodes of cyclic structure are also connected to each of the nodes in the cycle. Firstly edge ③ and edge ⑤ are removed and edge ⑩ is added in cycle 1. Then edge ⑥ is removed and node A and node C, two parent nodes of node D, are connected to node E constituting edge ⑪ and ⑫.
Paper: Comparing Bayesian-Based Reconstruction Strategies in Topology-Based Pathway Enrichment Analysis. Yajunzi Wang, et al. Biomolecules. 2022 Jul;12(7):906. PMC9313337, F2
Pathway figure: Comparing Bayesian-Based Reconstruction Strategies in Topology-Based Pathway Enrichment Analysis
